SCF E3 ubiquitin ligase complex, FBXL18 variant
Organism: Homo sapiens
Complex Portal accession: CPX-2553
Also called: CRL1-FBXL18 complex; SCF-FBXL18 complex
Assembly: Heterotetramer

E3 ubiquitin ligase which catalyzes the transfer of ubiquitin from an E2 enzyme to a substrate bound to a substrate receptor by promoting the formation of an isopeptide bond between the Ub carboxy-terminus and specific lysine side chains on the substrate. SCF-FBXL18 target proteins include the FBXL7 (Q9UJT9) substrate-recognition component of the SCF-FBXL18 E3 ubiquitin ligase complex (CPX-2683) thus potentially regulating apoptosis.

Properties: The cullin protein (CUL1) acts as an assembly factor that provides a scaffold for assembly of a RING box-domain protein (RBX1), the adaptor protein (SKP1) and a substrate receptor. CUL1 consists of an N-terminal helical region that adopts a long stalk-like structure and binds the SKP1-F box protein, and a C-terminal globular domain that binds RBX1. CUL1 binds the SKP1-F box protein complex through the N-terminal portion of its first cullin repeat interacting with both SKP1 and the F-box motif

Gene Ontology: SCF-dependent proteasomal ubiquitin-dependent protein catabolic process (GO:0031146); SCF-dependent proteasomal ubiquitin-dependent protein catabolic process (GO:0031146); ubiquitin binding (GO:0043130); ubiquitin protein ligase activity (GO:0061630); regulation of apoptotic process (GO:0042981)

Components:
RBX1 (E3 ubiquitin-protein ligase RBX1, UniProt P62877), 1 copy
SKP1 (S-phase kinase-associated protein 1, UniProt P63208), 1 copy
CUL1 (Cullin-1, UniProt Q13616), 1 copy
FBXL18 (F-box/LRR-repeat protein 18, UniProt Q96ME1), 1 copy

EC: 2.3.2.27
PDB structures: 1LDJ
Evidence: biological system reconstruction evidence based on paralogy evidence used in manual assertion (ECO:0005546)
References: PMID 25654763, PMID 11961546, PMID 15520277, PMID 34445249, PMID 33234069